Regulon: CopR regulon
Organism: Streptococcus gordonii str. Challis substr. CH1
Source: RegPrecise 3
Regulator type: Transcription factor
Regulation mode: repressor
Size: 6 genes in 2 operons
Method: comparative genomics reconstruction; positions are relative to the first gene's start codon
Biological process: Copper homeostasis
Effector: Copper ion, (Cu2+)
Regulator family: CopY
Regulator locus tag: SGO_1935, SGO_0289
Regulog: CopR - Streptococcaceae

Regulated operons:
Operon copR-copA-copZ
  Sites: GCGATTACAAATGTAAACTA at -66 (score 5.7); TGAATTACAAATGTAAATAA at -37 (score 5.9)
  copR (SGO_1935): Copper transport transcriptional regulator CopR, CopY family
  copA (SGO_1934): Copper-translocating P-type ATPase (EC 3.6.3.4)
  copZ (SGO_1933): Copper chaperone
Operon copR-copA2-copA
  Sites: TTGTTTACAAATGTAAATGT at -75 (score 6.1); AGATTTACAAATGTAGATTT at -34 (score 6)
  copR (SGO_0289): Copper transport transcriptional regulator CopR, CopY family
  copA2 (SGO_0290): Copper-exporting ATPase (EC 3.6.3.4)
  copA (SGO_0291): Copper-translocating P-type ATPase (EC 3.6.3.4)
